COL11A2
Organism: Homo sapiens
Identifier: P13942
Protein name: Collagen alpha-2(XI) chain

Regulation collected from pathway and interaction resources:
1. Signalling regulators without a cited paper, each activates COL11A2: CSF2 [Wang]
2. Signalling regulators without a cited paper, each acts on COL11A2: MAP3K7 [PhosphoPoint]
3. SOX9 (Transcription factor SOX-9) induces transcription of COL11A2 [ExTRI, GEREDB, NTNU.Curated, SIGNOR, TRRUST, DoRothEA confidence D; PMID 10980415, 12783851, 15694126, 20940257]
4. ERG (Transcriptional regulator ERG) induces transcription of COL11A2 [ExTRI, NTNU.Curated, RegNetwork, TRED, DoRothEA confidence D; PMID 12554743]
5. FOXP3 (Forkhead box protein P3) regulates transcription of COL11A2 [HTRIdb; PMID 20554955]
6. HMGA2 (High mobility group protein HMGI-C) induces transcription of COL11A2 [TRRUST, DoRothEA confidence D; PMID 16375854]
7. SOX10 (Transcription factor SOX-10) induces transcription of COL11A2 [HOCOMOCO, TRRUST, DoRothEA confidence A; PMID 12783851]
8. SP1 (Transcription factor Sp1) induces transcription of COL11A2 [ExTRI, TRRUST, DoRothEA confidence D; PMID 16734381]
9. SP3 (Transcription factor Sp3) induces transcription of COL11A2 [ExTRI, GEREDB, TRRUST, DoRothEA confidence D; PMID 16734381]
10. SP7 (Transcription factor Sp7) induces transcription of COL11A2 [ExTRI, GEREDB, TRRUST, DoRothEA confidence D; PMID 16734381]
11. Binding partners, no direction known: DDR2 [DOMINO, Lit-BM-17, SPIKE; PMID 17703188]

Intercellular roles and location: ecm, extracellular, intracellular, ligand, secreted